(Glc)3
KEGG glycan G09150

Properties:
- Mass: 504.4
- Composition: (Glc)3

Cross-references:
- CCSD
- GlyTouCan: G23251MK
- JCGGDB: JCGG-STR014514
